Automatic matches of the figure's words to Mus musculus gene names (unchecked): pc, Spt, Agt

Caption: Presumed metabolic fates of carbon and hydrogen at the 3-position of L-serine in gluconeogenesis via pyruvate (A) and hydroxypyruvate (B). • and *: carbon and hydrogen originating from those at the 3-position of L-serine, respectively. (*): 3H that is expected to be lost on the fumarase-catalyzed shuttling between malate and fumarate. In the gluconeogenic pathway via pyruvate (A), no intermediates after oxaloacetate in the cytosol are labeled with *, emphasizing the removal of this hydrogen in mitochondria. (•): 14C labeling attributable to randomization at the succinate dehydrogenase step. LDH: lactate dehydrogenase, OAA: oxaloacetate, PC: pyruvate carboxylase, mGOT and cGOT: mitochondrial and cytosolic aspartate aminotransferase, respectively, mMDH and cMDH: mitochondrial and cytosolic malate dehydrogenase, respectively, PEP: phosphoenolpyruvate, PEPCK: phosphoenolpyruvate carboxykinase, SucDH: succinate dehydrogenase, 2-PGA: 2-phosphoglycerate, DGDH/GR: D-glycerate dehydrogenase/glyoxylate reductase, DGK: D-glycerate kinase, Mit: mitochondria, Cyt: cytosol. Reprinted from Xue et al.)
Paper: Studies on a unique organelle localization of a liver enzyme, serine:pyruvate (or alanine:glyoxylate) aminotransferase. Arata ICHIYAMA. Proc Jpn Acad Ser B Phys Biol Sci. 2011 May 11;87(5):274-286. PMC3165904, F3
Pathway figure: Studies on a unique organelle localization of a liver enzyme, serine:pyruvate (or alanine:glyoxylate) aminotransferase
